METAP2: pathway-derived functional interactions
Reactome functional interaction network. Organism: Homo sapiens.

METAP2 acts on [catalysis] GNAT1.